EC 1.1.1.401: 2-dehydro-3-deoxy-L-rhamnonate dehydrogenase (NAD(+))

Reaction catalysed:
- 2-dehydro-3-deoxy-L-rhamnonate + NAD(+) = 2,4-didehydro-3-deoxy-L-rhamnonate + NADH + H(+)
Other names: 2-keto-3-deoxy-L-rhamnonate dehydrogenase
Comments:
- The enzyme, characterized from the bacteria Sphingomonas sp. SKA58 and Sulfobacillus thermosulfidooxidans, is involved in the non-phosphorylative degradation pathway for L-rhamnose.
- It does not show any detectable activity with NADP(+) or with other aldoses.
Class: Oxidoreductases (EC 1.-.-.-) > Acting on the CH-OH group of donors (EC 1.1.-.-) > With NAD(+) or NADP(+) as acceptor (EC 1.1.1.-)
Rhea reactions: 2-dehydro-3-deoxy-L-rhamnonate + NAD(+) = 2,4-didehydro-3-deoxy-L-rhamnonate + NADH + H(+) (RHEA:36499)
Cofactors recorded on its proteins: Zn(2+) (1)
Pathways recorded on its proteins:
- Carbohydrate degradation; L-rhamnose degradation (2)

Swiss-Prot proteins (2 in 2 organisms):
- Sphingomonas sp. (strain SKA58): LRA5 (Q1NEI6)
- Sulfobacillus thermosulfidooxidans (strain DSM 9293 / VKM B-1269 / AT-1): Sulth_3557 (P0DOW0)
